Variant: GATM deficiency
KEGG variant 2628v1, Homo sapiens
Type: Loss of function
Gene: GATM  glycine amidinotransferase, mitochondrial isoform 1 precursor

Variations:
mutations; OmimVar: 602360

Networks:
Glycine, serine and arginine metabolism (nt06033)

Diseases:
Cerebral creatine deficiency syndrome (H00849)

References:
Item CB et al. Arginine:glycine amidinotransferase deficiency: the third inborn error of creatine metabolism in humans. Am J Hum Genet 69:1127-33 (2001) PMID:11555793
